A human gene variant entry

[Variations]
mutations; OmimVar: 600958

[Networks]
Cytoskeleton in muscle cells (nt06539)

[Diseases]
Hypertrophic cardiomyopathy (H00292)
Dilated cardiomyopathy (H00294)

This variant is MYBPC3 mutation.
KEGG variant 4607v1, Homo sapiens
Type: Loss of function
Gene: MYBPC3  myosin binding protein C3

[References]
Helms AS et al. Spatial and Functional Distribution of MYBPC3 Pathogenic Variants and Clinical Outcomes in Patients With Hypertrophic Cardiomyopathy. Circ Genom Precis Med 13:396-405 (2020) doi:10.1161/CIRCGEN.120.002929
Ehlermann P et al. Adverse events in families with hypertrophic or dilated cardiomyopathy and mutations in the MYBPC3 gene. BMC Med Genet 9:95 (2008) doi:10.1186/1471-2350-9-95
